Reaction: 2 Fe(II)-[cytochrome b5] (MNXM1090125) + a Delta(7)-sterol (MNXM148787) + O2 (MNXM735438) = 2 Fe(III)-[cytochrome b5] (MNXM1090126) + a Delta(5),Delta(7)-sterol (MNXM148786) + 2 H2O (WATER)
Not balanced or not checked.

The same reaction in each source database:
- Rhea: a Delta(7)-sterol + 2 Fe(II)-[cytochrome b5] + O2 + 2 H(+) = a Delta(5),Delta(7)-sterol + 2 Fe(III)-[cytochrome b5] + 2 H2O

Names: Delta(7)-sterol 5(6)-desaturase
EC numbers: 1.14.19.20 (Delta(7)-sterol 5(6)-desaturase)
Source identifiers: Rhea 54320
MetaNetX MNXR170258
